Pathway: protein ubiquitination
Organism: Macaca fascicularis (Crab-eating macaque) (Cynomolgus monkey)

Class: Protein modification

Member: Ankyrin repeat and SOCS box protein 17, gene ASB17, UniProt Q95LR4
  Function: May be a substrate-recognition component of a SCF-like ECS (Elongin-Cullin-SOCS-box protein) E3 ubiquitin-protein ligase complex which mediates the ubiquitination and subsequent proteasomal degradation of target proteins.
Member: Ankyrin repeat and SOCS box protein 7, gene ASB7, UniProt Q9BGT9
  Location: Chromosome. Nucleus
  Function: Substrate-recognition component of a cullin-5-RING E3 ubiquitin-protein ligase complex (ECS complex, also named CRL5 complex), which mediates the ubiquitination and subsequent proteasomal degradation of target proteins, such as LZTS1, PSRC1 and SUV39H1. The ECS(ASB7) complex acts as a negative regulator of H3K9me3 histone mark by mediating ubiquitination and degradation of SUV39H1: ASB7 is recruited to heterochromatin by CBX5 (HP1 alpha), where it associates with SUV39H1, promoting the ubiquitin-proteasome-mediated degradation of SUV39H1. During mitosis, ASB7 is phosphorylated and inactivated, allowing SUV39H1 activity. The ECS(ASB7) complex also plays a role in spindle dynamics and genome integrity by targeting the mitotic progression protein PSRC1 for proteasomal degradation in a cell cycle-dependent manner (By similarity). Also participates in meiosis by mediating the proper attachment between kinetochores and microtubules (By similarity).
  Evidence for the pathway: by similarity
Member: Ankyrin repeat and SOCS box protein 8, gene ASB8, UniProt Q4R544
  Location: Cytoplasm
  Function: May be a substrate-recognition component of a SCF-like ECS (Elongin-Cullin-SOCS-box protein) E3 ubiquitin-protein ligase complex which mediates the ubiquitination and subsequent proteasomal degradation of target proteins. Inhibits IFN-beta production through the IRF3 signaling pathway by targeting TBK1 via 'Lys-48'-linked ubiquitination, leading to its proteasomal degradation.
Member: E3 ubiquitin-protein ligase Hakai, gene CBLL1, UniProt Q4R7I8, EC 2.3.2.27
  S-ubiquitinyl-[E2 ubiquitin-conjugating enzyme]-L-cysteine + [acceptor protein]-L-lysine = [E2 ubiquitin-conjugating enzyme]-L-cysteine + N(6)-ubiquitinyl-[acceptor protein]-L-lysine.
  Location: Nucleus speckle. Nucleus, nucleoplasm. Cytoplasm
  Evidence for the pathway: by similarity
Member: E3 ubiquitin-protein ligase CBLL2, gene CBLL2, UniProt Q4R361, EC 2.3.2.27
  S-ubiquitinyl-[E2 ubiquitin-conjugating enzyme]-L-cysteine + [acceptor protein]-L-lysine = [E2 ubiquitin-conjugating enzyme]-L-cysteine + N(6)-ubiquitinyl-[acceptor protein]-L-lysine.
  Location: Cytoplasm
  Function: E3 ubiquitin ligase catalyzing the covalent attachment of ubiquitin moieties onto substrate proteins. May operate on tyrosine-phosphorylated SRC substrates.
  Evidence for the pathway: by similarity
Member: DDB1- and CUL4-associated factor 12, gene DCAF12, UniProt Q4R3J7
  Location: Cytoplasm. Cytoplasm, cytoskeleton, microtubule organizing center, centrosome. Nucleus
  Function: Substrate-recognition component of a DCX (DDB1-CUL4-X-box) E3 ubiquitin-protein ligase complex of the DesCEND (destruction via C-end degrons) pathway, which recognizes a C-degron located at the extreme C terminus of target proteins, leading to their ubiquitination and degradation. The C-degron recognized by the DesCEND pathway is usually a motif of less than ten residues and can be present in full-length proteins, truncated proteins or proteolytically cleaved forms (By similarity). The DCX(DCAF12) complex specifically recognizes proteins with a diglutamate (Glu-Glu) at the C-terminus, such as MAGEA3, MAGEA6 and CCT5, leading to their ubiquitination and degradation. Ubiquitination of MAGEA3, MAGEA6 by DCX(DCAF12) complex is required for starvation-induced autophagy (By similarity). Also directly recognizes the C-terminal glutamate-leucine (Glu-Leu) degron as an alternative degron in proteins such as MOV10, leading to their ubiquitination and degradation. Controls the protein level of MOV10 during spermatogenesis and in T cells, especially after their activation (By similarity).
  Evidence for the pathway: by similarity
Member: F-box only protein 25, gene FBXO25, UniProt Q4R372
  Location: Nucleus
  Function: Substrate-recognition component of the SCF (SKP1-CUL1-F-box protein)-type E3 ubiquitin ligase complex. May play a role in accumulation of expanded polyglutamine (polyQ) protein huntingtin (HTT) (By similarity).
Member: G2/M phase-specific E3 ubiquitin-protein ligase, gene G2E3, UniProt Q4R9C4, EC 2.3.2.26
  S-ubiquitinyl-[E2 ubiquitin-conjugating enzyme]-L-cysteine + [acceptor protein]-L-lysine = [E2 ubiquitin-conjugating enzyme]-L-cysteine + N(6)-ubiquitinyl-[acceptor protein]-L-lysine.
  Location: Nucleus. Chromosome. Nucleus, nucleolus. Cytoplasm
  Function: E3 ubiquitin-protein ligase involved in the establishment of constitutive heterochromatin at pericentric regions by catalyzing histone H3 'Lys-14' monoubiquitination (H3K14ub). H3K14ub represents a specific tag for heterochromatin formation by facilitating the deposition of histone H3 trimethylated at 'Lys-9' (H3K9me3). Highly expressed in G2/M phase and associates with mitotic chromosomes in an RNA-dependent manner to catalyze H3K14ub, thereby promoting recruitment of SUV39H (SUV39H1 and/or SUV39H2) and subsequent recruitment of HP1 (CBX1, CBX3 and/or CBX5) proteins to methylated histones.
  Evidence for the pathway: by similarity
Member: Mitochondrial ubiquitin ligase activator of NFKB 1, gene MUL1, UniProt Q4R7G8, EC 2.3.2.27
  S-ubiquitinyl-[E2 ubiquitin-conjugating enzyme]-L-cysteine + [acceptor protein]-L-lysine = [E2 ubiquitin-conjugating enzyme]-L-cysteine + N(6)-ubiquitinyl-[acceptor protein]-L-lysine.
  Location: Mitochondrion outer membrane; Multi-pass membrane protein. Peroxisome
  Function: E3 ubiquitin-protein ligase activity, which accepts ubiquitin from an E2 ubiquitin-conjugating enzyme in the form of a thioester and then directly transfer the ubiquitin to targeted substrates. Can ubiquitinate AKT1 preferentially at 'Lys-284' involving 'Lys-48'-linked polyubiquitination and seems to be involved in regulation of Akt signaling by targeting phosphorylated Akt to proteasomal degradation. Mediates polyubiquitination of cytoplasmic p53/TP53 at 'Lys-24' which targets TP53 for proteasomal degradation, thus reducing TP53 levels in the cytoplasm and mitochondrion. Also involved in antiviral immunity by mediating 'Lys-63'-linked ubiquitination of STING1, promoting production of type I interferon (IFN-alpha and IFN-beta), whitout activating STING1-dependent NF-kappa-B signaling. Proposed to preferentially act as a SUMO E3 ligase at physiological concentrations. Involved in the modulation of innate immune defense against viruses by inhibiting RIGI-dependent antiviral response. Can mediate RIGI sumoylation and disrupt its polyubiquitination. Plays a role in the control of mitochondrial morphology by promoting mitochondrial fragmentation, and influences mitochondrial localization. Likely to promote mitochondrial fission through negatively regulating the mitochondrial fusion proteins MFN1 and MFN2, acting in a pathway that is parallel to the PRKN/PINK1 regulatory pathway. May also be involved in the sumoylation of the membrane fission protein DNM1L. Inhibits cell growth. When overexpressed, activates JNK through MAP3K7/TAK1 and induces caspase-dependent apoptosis.
  Evidence for the pathway: by similarity
Member: Peroxisome biogenesis factor 10, gene PEX10, UniProt Q8HXW8, EC 2.3.2.27
  S-ubiquitinyl-[E2 ubiquitin-conjugating enzyme]-L-cysteine + [acceptor protein]-L-lysine = [E2 ubiquitin-conjugating enzyme]-L-cysteine + N(6)-ubiquitinyl-[acceptor protein]-L-lysine.
  Regulation: The E3 ubiquitin-protein ligase activity is stimulated by PEX12.
  Location: Peroxisome membrane; Multi-pass membrane protein
  Function: E3 ubiquitin-protein ligase component of a retrotranslocation channel required for peroxisome organization by mediating export of the PEX5 receptor from peroxisomes to the cytosol, thereby promoting PEX5 recycling (By similarity). The retrotranslocation channel is composed of PEX2, PEX10 and PEX12; each subunit contributing transmembrane segments that coassemble into an open channel that specifically allows the passage of PEX5 through the peroxisomal membrane (By similarity). PEX10 also regulates PEX5 recycling by acting as a E3 ubiquitin-protein ligase (By similarity). When PEX5 recycling is compromised, PEX10 catalyzes polyubiquitination of PEX5 during its passage through the retrotranslocation channel, leading to its degradation (By similarity).
  Evidence for the pathway: by similarity
Member: E3 ubiquitin-protein ligase RNF125, gene RNF125, UniProt Q95KF1, EC 2.3.2.27
  S-ubiquitinyl-[E2 ubiquitin-conjugating enzyme]-L-cysteine + [acceptor protein]-L-lysine = [E2 ubiquitin-conjugating enzyme]-L-cysteine + N(6)-ubiquitinyl-[acceptor protein]-L-lysine.
  Location: Golgi apparatus membrane; Lipid-anchor
  Evidence for the pathway: by similarity
Member: E3 ubiquitin-protein ligase RNF133, gene RNF133, UniProt Q95K04, EC 2.3.2.27
  S-ubiquitinyl-[E2 ubiquitin-conjugating enzyme]-L-cysteine + [acceptor protein]-L-lysine = [E2 ubiquitin-conjugating enzyme]-L-cysteine + N(6)-ubiquitinyl-[acceptor protein]-L-lysine.
  Location: Endoplasmic reticulum membrane; Single-pass membrane protein
  Function: Has E3 ubiquitin-protein ligase activity. Plays a role in male fecundity through the interaction with the E2 ubituitin-protein ligase UBE2J1.
  Evidence for the pathway: by similarity
Member: E3 ubiquitin-protein ligase RNF146, gene RNF146, UniProt Q2PFU6, EC 2.3.2.27
  S-ubiquitinyl-[E2 ubiquitin-conjugating enzyme]-L-cysteine + [acceptor protein]-L-lysine = [E2 ubiquitin-conjugating enzyme]-L-cysteine + N(6)-ubiquitinyl-[acceptor protein]-L-lysine.
  Regulation: The RING-type domain is predominantly in an inactive state. Poly-ADP-ribose-binding triggers the allosteric switch to the RING-active state, promoting E3 ubiquitin-protein ligase activity.
  Location: Cytoplasm, cytosol. Nucleus
  Evidence for the pathway: by similarity
Member: E3 ubiquitin-protein ligase RNF220, gene RNF220, UniProt Q8HXD5, EC 2.3.2.27
  S-ubiquitinyl-[E2 ubiquitin-conjugating enzyme]-L-cysteine + [acceptor protein]-L-lysine = [E2 ubiquitin-conjugating enzyme]-L-cysteine + N(6)-ubiquitinyl-[acceptor protein]-L-lysine.
  Location: Cytoplasm. Nucleus
  Function: E3 ubiquitin-protein ligase that promotes the ubiquitination and proteasomal degradation of SIN3B (By similarity). Independently of its E3 ligase activity, acts as a CTNNB1 stabilizer through USP7-mediated deubiquitination of CTNNB1 and promotes Wnt signaling (By similarity). Plays a critical role in the regulation of nuclear lamina.
Member: E3 ubiquitin-protein ligase BRE1B, gene RNF40, UniProt Q4R7K7, EC 2.3.2.27
  S-ubiquitinyl-[E2 ubiquitin-conjugating enzyme]-L-cysteine + [acceptor protein]-L-lysine = [E2 ubiquitin-conjugating enzyme]-L-cysteine + N(6)-ubiquitinyl-[acceptor protein]-L-lysine.
  Location: Nucleus
  Function: Component of the RNF20/40 E3 ubiquitin-protein ligase complex that mediates monoubiquitination of 'Lys-120' of histone H2B (H2BK120ub1). H2BK120ub1 gives a specific tag for epigenetic transcriptional activation and is also prerequisite for histone H3 'Lys-4' and 'Lys-79' methylation (H3K4me and H3K79me, respectively). It thereby plays a central role in histone code and gene regulation. The RNF20/40 complex forms a H2B ubiquitin ligase complex in cooperation with the E2 enzyme UBE2A or UBE2B; reports about the cooperation with UBE2E1/UBCH are contradictory. Required for transcriptional activation of Hox genes.
Member: S-phase kinase-associated protein 1, gene SKP1, UniProt Q4R5B9
  Regulation: In oocytes and preimplantation embryos, SCF ubiquitin ligase complexes are maintained inactive by cytoplasmic lattices.
  Location: Chromosome, centromere
  Function: EEssential component of the SCF (SKP1-CUL1-F-box protein) ubiquitin ligase complex, which mediates the ubiquitination of proteins involved in cell cycle progression, signal transduction and transcription (By similarity). In the SCF complex, serves as an adapter that links the F-box protein to CUL1 (By similarity). The E3 ubiquitin-protein ligase activity is regulated by the COP9 signalosome (CSN), which restores the ligase to its inactive state and resets the ligase for substrate recognition by reversing the activating neddylation on the cullin (By similarity). The functional specificity of the SCF complex depends on the F-box protein as substrate recognition component (By similarity). SCF(BTRC) and SCF(FBXW11) direct ubiquitination of CTNNB1 and participate in Wnt signaling. SCF(FBXW11) directs ubiquitination of phosphorylated NFKBIA. SCF(BTRC) directs ubiquitination of NFKBIB, NFKBIE, ATF4, SMAD3, SMAD4, CDC25A, FBXO5, CEP68 and probably NFKB2. SCF(SKP2) directs ubiquitination of phosphorylated CDKN1B/p27kip and is involved in regulation of G1/S transition. SCF(SKP2) directs ubiquitination of ORC1, CDT1, RBL2, ELF4, CDKN1A, RAG2, FOXO1A, and probably MYC and TAL1. SCF(FBXW7) directs ubiquitination of cyclin E, NOTCH1 released notch intracellular domain (NICD), and probably PSEN1. SCF(FBXW2) directs ubiquitination of GCM1. SCF(FBXO32) directs ubiquitination of MYOD1. SCF(FBXO7) directs ubiquitination of BIRC2 and DLGAP5. SCF(FBXO33) directs ubiquitination of YBX1. SCF(FBXO11) directs ubiquitination of BCL6 and DTL but does not seem to direct ubiquitination of TP53. SCF(BTRC) mediates the ubiquitination of NFKBIA at 'Lys-21' and 'Lys-22'; the degradation frees the associated NFKB1-RELA dimer to translocate into the nucleus and to activate transcription. SCF(CCNF) directs ubiquitination of CCP110. SCF(FBXL3) and SCF(FBXL21) direct ubiquitination of CRY1 and CRY2. SCF(FBXO9) directs ubiquitination of TTI1 and TELO2 (By similarity). SCF(FBXO10) directs ubiquitination of BCL2. Core component of the Cul7-RING(FBXW8) ubiquitin ligase complex, which mediates the ubiquitination and subsequent proteasomal degradation of target proteins (By similarity). Also acts as a core component of the Cul1-RING(FBXL4) ubiquitin ligase complex, which mediates the ubiquitination and subsequent proteasomal degradation of BNIP3 and BNIP3L (By similarity). Cooperates with FBXO47 to promote centromere pairing and prevent premature chromosome desynapsis during meiotic prophase I (By similarity).
  Evidence for the pathway: by similarity
Member: Tripartite motif-containing protein 5, gene TRIM5, UniProt Q587N6, EC 2.3.2.27
  S-ubiquitinyl-[E2 ubiquitin-conjugating enzyme]-L-cysteine + [acceptor protein]-L-lysine = [E2 ubiquitin-conjugating enzyme]-L-cysteine + N(6)-ubiquitinyl-[acceptor protein]-L-lysine.
  Location: Cytoplasm. Nucleus
Member: Ubiquitin-conjugating enzyme E2 C, gene UBE2C, UniProt Q4R9D1, EC 2.3.2.23, 2.3.2.24
  S-ubiquitinyl-[E1 ubiquitin-activating enzyme]-L-cysteine + [E2 ubiquitin-conjugating enzyme]-L-cysteine = [E1 ubiquitin-activating enzyme]-L-cysteine + S-ubiquitinyl-[E2 ubiquitin-conjugating enzyme]-L-cysteine.
  S-ubiquitinyl-[E1 ubiquitin-activating enzyme]-L-cysteine + [acceptor protein]-L-lysine = [E1 ubiquitin-activating enzyme]-L-cysteine + N(6)-monoubiquitinyl-[acceptor protein]-L-lysine.
  Evidence for the pathway: by sequence model
Member: Ubiquitin-conjugating enzyme E2 D3, gene UBE2D3, UniProt Q4R5N4, EC 2.3.2.23, 2.3.2.24
  S-ubiquitinyl-[E1 ubiquitin-activating enzyme]-L-cysteine + [E2 ubiquitin-conjugating enzyme]-L-cysteine = [E1 ubiquitin-activating enzyme]-L-cysteine + S-ubiquitinyl-[E2 ubiquitin-conjugating enzyme]-L-cysteine.
  S-ubiquitinyl-[E1 ubiquitin-activating enzyme]-L-cysteine + [acceptor protein]-L-lysine = [E1 ubiquitin-activating enzyme]-L-cysteine + N(6)-monoubiquitinyl-[acceptor protein]-L-lysine.
  Regulation: In oocytes and preimplantation embryos, E2 ubiquitin-protein transferase activity is inhibited by cytoplasmic lattices, which trap UBE2D3 in a compact autoinhibited conformation.
  Location: Cell membrane; Peripheral membrane protein. Endosome membrane; Peripheral membrane protein
  Evidence for the pathway: by sequence model
Member: Ubiquitin-conjugating enzyme E2 G1, gene UBE2G1, UniProt Q4R5Y8, EC 2.3.2.23
  S-ubiquitinyl-[E1 ubiquitin-activating enzyme]-L-cysteine + [E2 ubiquitin-conjugating enzyme]-L-cysteine = [E1 ubiquitin-activating enzyme]-L-cysteine + S-ubiquitinyl-[E2 ubiquitin-conjugating enzyme]-L-cysteine.
  Function: Accepts ubiquitin from the E1 complex and catalyzes its covalent attachment to other proteins. In vitro catalyzes 'Lys-48'-, as well as 'Lys-63'-linked polyubiquitination. May be involved in degradation of muscle-specific proteins. Mediates polyubiquitination of CYP3A4.
  Evidence for the pathway: by sequence model
Member: Ubiquitin-conjugating enzyme E2 N, gene UBE2N, UniProt Q4R4I1, EC 2.3.2.23
  S-ubiquitinyl-[E1 ubiquitin-activating enzyme]-L-cysteine + [E2 ubiquitin-conjugating enzyme]-L-cysteine = [E1 ubiquitin-activating enzyme]-L-cysteine + S-ubiquitinyl-[E2 ubiquitin-conjugating enzyme]-L-cysteine.
  Regulation: Activity is inhibited by binding to OTUB1, which prevents 'Lys-63'-linked polyubiquitination.
  Function: The UBE2V1-UBE2N and UBE2V2-UBE2N heterodimers catalyze the synthesis of non-canonical 'Lys-63'-linked polyubiquitin chains. This type of polyubiquitination does not lead to protein degradation by the proteasome. Mediates transcriptional activation of target genes. Plays a role in the control of progress through the cell cycle and differentiation. Plays a role in the error-free DNA repair pathway and contributes to the survival of cells after DNA damage. Acts together with the E3 ligases, HLTF and SHPRH, in the 'Lys-63'-linked poly-ubiquitination of PCNA upon genotoxic stress, which is required for DNA repair. Appears to act together with E3 ligase RNF5 in the 'Lys-63'-linked polyubiquitination of JKAMP thereby regulating JKAMP function by decreasing its association with components of the proteasome and ERAD. Promotes TRIM5 capsid-specific restriction activity and the UBE2V1-UBE2N heterodimer acts in concert with TRIM5 to generate 'Lys-63'-linked polyubiquitin chains which activate the MAP3K7/TAK1 complex which in turn results in the induction and expression of NF-kappa-B and MAPK-responsive inflammatory genes. Together with RNF135 and UB2V1, catalyzes the viral RNA-dependent 'Lys-63'-linked polyubiquitination of RIGI to activate the downstream signaling pathway that leads to interferon beta production (By similarity). UBE2V1-UBE2N together with TRAF3IP2 E3 ubiquitin ligase mediate 'Lys-63'-linked polyubiquitination of TRAF6, a component of IL17A-mediated signaling pathway.
  Evidence for the pathway: by sequence model
Member: Ubiquitin-conjugating enzyme E2 U, gene UBE2U, UniProt Q95LM1, EC 2.3.2.23
  S-ubiquitinyl-[E1 ubiquitin-activating enzyme]-L-cysteine + [E2 ubiquitin-conjugating enzyme]-L-cysteine = [E1 ubiquitin-activating enzyme]-L-cysteine + S-ubiquitinyl-[E2 ubiquitin-conjugating enzyme]-L-cysteine.
  Function: Catalyzes the covalent attachment of ubiquitin to other proteins.
  Evidence for the pathway: by sequence model
Member: E3 ubiquitin-protein ligase ZNRF4, gene ZNRF4, UniProt Q4R6Y5, EC 2.3.2.27
  S-ubiquitinyl-[E2 ubiquitin-conjugating enzyme]-L-cysteine + [acceptor protein]-L-lysine = [E2 ubiquitin-conjugating enzyme]-L-cysteine + N(6)-ubiquitinyl-[acceptor protein]-L-lysine.
  Location: Endoplasmic reticulum membrane; Single-pass type I membrane protein
  Evidence for the pathway: by similarity
